Data on one enzyme class from the literature (BRENDA) (part 17 of 18)
Reaction: 2 reduced ferredoxin + NADP+ + H+ = 2 oxidized ferredoxin + NADPH

Enzyme: EC 1.18.1.2: ferredoxin-NADP+ reductase.
Names used:
- ferredoxin-NADP+ oxidoreductase; Synechococcus elongatus, Arthrospira platensis, Cyanidium caldarium, Arabidopsis thaliana, Bacillus subtilis, Triticum aestivum, Zea mays, Synechocystis sp., Nostoc sp. PCC 7119 [Nakajima 2002, Morsy 2008, Lintala 2009, Komori 2010a, Mulo 2010, Liu 2010, Komori 2010b, Lintala 2014, Seo 2015b, Mulo 2017, Koskela 2018, Lehtimaeki 2014, Seo 2014]
- ferredoxin-NADP+ reductase; Anabaena sp., Escherichia coli, Spinacia oleracea, Pisum sativum, Zea mays, Rhodobacter capsulatus, Azotobacter vinelandii, Capsicum annuum, Cyanobacteria, Leptospira interrogans, Pseudomonas putida, Plasmodium falciparum, Hydrogenobacter thermophilus, Toxoplasma gondii, Synechocystis sp. PCC 6803, Trichormus variabilis, Xanthomonas citri pv. citri, Arabidopsis thaliana, Brucella ovis [Faro 2002, Carrillo 2003, Tejero 2003, Nascimento 2007, Lee 2007b, Goni 2008, Peregrina 2009, Crobu 2009, Balconi 2009, Ikeda 2009, Yeom 2009a, Yeom 2009b, Singh 2009, Singh 2008, Medina 2008, Takeda 2010, Alcantara-Sanchez 2017, Martinez-Julvez 2018, Koskela 2018, Perez-Amigot 2019]
- ferredoxin-NADP+-oxidoreductase; Arabidopsis thaliana [Lintala 2007]
- ferredoxin-NADP+-reductase; Chlamydomonas reinhardtii, Synechocystis sp. PCC 6803 [Decottignies 2003, Quaranta 2016]
- ferredoxin-NADP-reductase; Chlamydomonas reinhardtii, Escherichia coli [Decottignies 2003, Yan 2015]
- ferredoxin-nicotinamide adenine dinucleotide phosphate reductase; Pisum sativum, Anabaena sp. [Nogues 2004]
- ferredoxin: NADP(+) oxidoreductase; Spinacia oleracea, Pisum sativum, Zea mays, Capsicum annuum, Trichormus variabilis [Karplus 2004]
- ferredoxin: NADP+ oxidoreductase; Zea mays [Shinohara 2017]
- ferredoxin:NADP oxidoreductase; Synechocystis sp. PCC 6803 [Omairi-Nasser 2014]
- ferredoxin:NADP(+) oxidoreductase; Spinacia oleracea, Triticum aestivum [Grzyb 2008]
- ferredoxin:NADP(H) oxidoreductase; Arabidopsis thaliana [Kozuleva 2016]
- ferredoxin:NADP(H) oxidoreductase 2; Arabidopsis thaliana [Hachiya 2016]
- ferredoxin:NADP+ oxidoreductase; Spinacia oleracea, Triticum aestivum, Synechocystis sp., Synechocystis sp. PCC 6803, Chlamydomonas reinhardtii [Grzyb 2003, Szymanska 2010, Grzyb 2011, Szczepaniak 2013, Grzyb 2018, Mosebach 2017]
- ferredoxin:NADP+ reductase; Cryptosporidium parvum [Lei 2010]
- ferredoxin:NADPH oxidoreductase; Pisum sativum, Brassica napus [Alte 2010, Tewari 2014]
- ferric reductase; Escherichia coli [Takeda 2010]
- FNR; Escherichia coli, Bacillus subtilis, Synechococcus sp., Pisum sativum, Anabaena sp., Spinacia oleracea, Cyanophora paradoxa, Chlamydomonas reinhardtii, Rhodobacter capsulatus, Azotobacter vinelandii, Leptospira interrogans, Zea mays, Capsicum annuum, Cyanobacteria, Equisetum arvense, Synechocystis sp., Trichormus variabilis, Synechococcus elongatus, Plasmodium falciparum, Chlorobaculum tepidum, Pseudomonas aeruginosa, Helianthus annuus, Hydrogenobacter thermophilus, Arthrospira platensis, Cyanidium caldarium, Arabidopsis thaliana, Toxoplasma gondii, Triticum aestivum, Nicotiana tabacum, Synechocystis sp. PCC 6803, Agarophyton chilense, Nostoc sp. PCC 7119 [Wan 2002, Seo 2004, Gomez-Lojero 2003, Nogues 2004, Aliverti 2004, Ceccarelli 2004, Faro 2002, Carrillo 2003, Jarrett 2002, Teshima 2003, Tejero 2003, Cassan 2005, Grzyb 2004, Hermoso 2002, Medina 2004, Karplus 2004, Grzyb 2003, Nakajima 2002, Decottignies 2003, Kimata-Ariga 2007, Milani 2007, Muraki 2008, Wang 2008, Nascimento 2007, Talts 2007]
- FNR; further papers [Grzyb 2008, Goni 2008, Crobu 2009, Balconi 2009, Ikeda 2009, Morsy 2008, Lintala 2009, Singh 2008, Medina 2008, Komori 2010a, Kimata-Ariga 2010, Peregrina 2010, Mulo 2010, Moolna 2010, Dumit 2010, Liu 2010, Szymanska 2010, Grzyb 2011, Alte 2010, Komori 2010b, Benz 2010, Musumeci 2011, Szczepaniak 2013, Lintala 2014, Seo 2015b]
- FNR; further papers [Seo 2016, Shinohara 2017, Kinoshita 2017, Kinoshita 2015, Yan 2015, Grzyb 2018, Vorphal 2017, Alcantara-Sanchez 2017, Quaranta 2016, Omairi-Nasser 2014, Mulo 2017, Mosebach 2017, Seo 2018, Koskela 2018, Seo 2014, Ittarat 2021]
- FNR-A (isozyme); Triticum aestivum [Grzyb 2008]
- FNR-B (isozyme); Triticum aestivum [Grzyb 2008]
- FNR1; Chlamydomonas reinhardtii, Brassica napus [Yacoby 2011, Tewari 2014]
- FNR1 (In Arabidopsis thaliana, two distinct chloroplast-targeted FNR isoforms, FNR1 and FNR2, are encoded by nuclear genes At5g66190 and At1g20020, respectively. In wild-type plants, both FNR isoforms exist partially in soluble form in the stroma and partially attached to the thylakoid membrane, as well as to the inner envelope membrane of the chloroplast.); Arabidopsis thaliana [Lintala 2009]
- FNR1 (isoform); Arabidopsis thaliana [Lehtimaeki 2014, Kozuleva 2016]
- FNR2 (In Arabidopsis thaliana, two distinct chloroplast-targeted FNR isoforms, FNR1 and FNR2, are encoded by nuclear genes At5g66190 and At1g20020, respectively. In wild-type plants, both FNR isoforms exist partially in soluble form in the stroma and partially attached to the thylakoid membrane, as well as to the inner envelope membrane of the chloroplast.); Arabidopsis thaliana [Lintala 2009]
- FNR2 (isoform); Arabidopsis thaliana [Lehtimaeki 2014, Kozuleva 2016]
- FNRII; Triticum aestivum [Bowsher 2011]
- FNRL; Arabidopsis thaliana [Koskela 2018]
- FNRS; Synechocystis sp. [Sato 2011]
- FPR; Rhodobacter capsulatus, Pseudomonas aeruginosa, Hydrogenobacter thermophilus, Pseudomonas putida, Escherichia coli, Xanthomonas citri pv. citri, Brucella ovis [Perez-Dorado 2004, Bittel 2003, Wang 2007, Wang 2008, Ikeda 2009, Yeom 2009b, Takeda 2010, Martinez-Julvez 2018, Perez-Amigot 2019]
- FprA; Mycobacterium tuberculosis, Pseudomonas putida, Pseudomonas aeruginosa [Fischer 2002, Yeom 2012, Boonma 2017]
- FprA (Pseudomonas putida harbors two ferredoxin-NADP+ reductases FprA and FprB on its chromosome.); Pseudomonas putida [Yeom 2009a, Yeom 2009b]
- FprB; Pseudomonas putida [Lee 2007b]
- FprB (Pseudomonas putida harbors two ferredoxin-NADP+ reductases FprA and FprB on its chromosome.); Pseudomonas putida [Yeom 2009a, Yeom 2009b]
- Fprs; Pseudomonas putida [Yeom 2009a]
- LFNR1 (isozyme, involved in linear electron transfer and thereby affects the function of the Calvin cycle); Arabidopsis thaliana [Lintala 2007]
- LFNR2 (isozyme); Arabidopsis thaliana [Lintala 2007]
- mitochondrial-type ferredoxin:NADP+ reductase; Cryptosporidium parvum [Lei 2010]
- mtFNR; Cryptosporidium parvum [Lei 2010]
- NADH-dependent reduced ferredoxin:NADP oxidoreductase; Thermotoga maritima [Demmer 2015]
- NADPH ferredoxin reductase; Mycobacterium tuberculosis [Fischer 2002]
- NADPH-dependent ferredoxin reductase; Pseudomonas aeruginosa [Wang 2007]
- NfnAB; Thermotoga maritima [Demmer 2015]
- NfnIII; Pyrococcus furiosus [Nguyen 2017]
- PETH; Synechocystis sp., Pisum sativum, Nostoc sp., Synechocystis sp. PCC 6803, Trichormus variabilis, Chlamydomonas reinhardtii [Sato 2011, Musumeci 2011, Giro 2011, Omairi-Nasser 2011, Grzyb 2018, Alcantara-Sanchez 2017, Omairi-Nasser 2014, Terauchi 2009]
- PfFNR (ferredoxin-NADP+ reductase of Plasmodium falciparum); Plasmodium falciparum [Crobu 2009, Balconi 2009]
- pFNR; Triticum aestivum, Leptospira interrogans [Moolna 2010, Soldano 2014]
- photosynthetic ferredoxin NADP+ oxidoreductase; Triticum aestivum [Moolna 2010]
- photosynthetic FNR; Triticum aestivum [Moolna 2010]
- plastidic-type ferredoxin-NADP+ reductase; Leptospira interrogans [Soldano 2014]
- PP4_41290 (ORF name); Pseudomonas putida [Yeom 2012]
- RcFPR; Rhodobacter capsulatus [Valle 2015]
- RFNR; Arabidopsis thaliana [Grabsztunowicz 2021]
- RFNR1; Arabidopsis thaliana [Grabsztunowicz 2021]
- RFNR2; Arabidopsis thaliana [Hachiya 2016, Grabsztunowicz 2021]
- root-type ferredoxin-NADP+ oxidoreductase; Arabidopsis thaliana [Grabsztunowicz 2021]
- ST2133 (locus name); Sulfurisphaera tokodaii [Yan 2014]
- TgFNR; Toxoplasma gondii [Singh 2009, Singh 2008]
- YumC; Bacillus subtilis, Bacillus subtilis subsp. subtilis [Seo 2004, Seo 2015a, Holden 2014, Ittarat 2021]

References:
[Perez-Dorado 2004] Perez-Dorado, I.; Bittel, C.; Cortez, N.; Hermoso, J.A. Crystallization and preliminary X-ray diffraction analysis of ferredoxin-NADP(H) reductase from Rhodobacter capsulatus (2004), Acta Crystallogr. Sect. D, 60, 2332-2335.
[Wan 2002] Wan, J.T.; Jarrett, J.T. Electron acceptor specificity of ferredoxin (flavodoxin):NADP+ oxidoreductase from Escherichia coli (2002), Arch. Biochem. Biophys., 406, 116-126.
[Seo 2004] Seo, D.; Kamino, K.; Inoue, K.; Sakurai, H. Purification and characterization of ferredoxin-NADP+ reductase encoded by Bacillus subtilis yumC (2004), Arch. Microbiol., 182, 80-89.
[Gomez-Lojero 2003] Gomez-Lojero, C.; Perez-Gomez, B.; Shen, G.; Schluchter, W.M.; Bryant, D.A. Interaction of ferredoxin:NADP+ oxidoreductase with phycobilisomes and phycobilisome substructures of the cyanobacterium Synechococcus sp. strain PCC 7002 (2003), Biochemistry, 42, 13800-13811.
[Nogues 2004] Nogues, I.; Tejero, J.; Hurley, J.K.; Paladini, D.; Frago, S.; Tollin, G.; Mayhew, S.G.; Gomez-Moreno, C.; Ceccarelli, E.A.; Carrillo, N.; Medina, M. Role of the C-terminal tyrosine of ferredoxin-nicotinamide adenine dinucleotide phosphate reductase in the electron transfer processes with its protein partners ferredoxin and flavodoxin (2004), Biochemistry, 43, 6127-6137.
[Aliverti 2004] Aliverti, A.; Pandini, V.; Zanetti, G. Domain exchange between isoforms of ferredoxin-NADP+ reductase produces a functional enzyme (2004), Biochim. Biophys. Acta, 1696, 93-101.
[Ceccarelli 2004] Ceccarelli, E.A.; Arakaki, A.K.; Cortez, N.; Carrillo, N. Functional plasticity and catalytic efficiency in plant and bacterial ferredoxin-NADP(H) reductases (2004), Biochim. Biophys. Acta, 1698, 155-165.
[Fischer 2002] Fischer, F.; Raimondi, D.; Aliverti, A.; Zanetti, G. Mycobacterium tuberculosis FprA, a novel bacterial NADPH-ferredoxin reductase (2002), Eur. J. Biochem., 269, 3005-3013.
[Faro 2002] Faro, M.; Frago, S.; Mayoral, T.; Hermoso, J.A.; Sanz-Aparicio, J.; Gomez-Moreno, C.; Medina, M. Probing the role of glutamic acid 139 of Anabaena ferredoxin-NADP+ reductase in the interaction with substrates (2002), Eur. J. Biochem., 269, 4938-4947.
[Carrillo 2003] Carrillo, N.; Ceccarelli, E.A. Open questions in ferredoxin-NADP+ reductase catalytic mechanism (2003), Eur. J. Biochem., 270, 1900-1915.
[Jarrett 2002] Jarrett, J.T.; Wan, J.T. Thermal inactivation of reduced ferredoxin (flavodoxin):NADP+ oxidoreductase from Escherichia coli (2002), FEBS Lett., 529, 237-242.
[Teshima 2003] Teshima, K.; Fujita, S.; Hirose, S.; Nishiyama, D.; Kurisu, G.; Kusunoki, M.; Kimata-Ariga, Y.; Hase, T. A ferredoxin Arg-Glu pair important for efficient electron transfer between ferredoxin and ferredoxin-NADP(+) reductase (2003), FEBS Lett., 546, 189-194.
[Bittel 2003] Bittel, C.; Tabares, L.C.; Armesto, M.; Carrillo, N.; Cortez, N. The oxidant-responsive diaphorase of Rhodobacter capsulatus is a ferredoxin (flavodoxin)-NADP(H) reductase (2003), FEBS Lett., 553, 408-412.
[Tejero 2003] Tejero, J.; Martinez-Julvez, M.; Mayoral, T.; Luquita, A.; Sanz-Aparicio, J.; Hermoso, J.A.; Hurley, J.K.; Tollin, G.; Gomez-Moreno, C.; Medina, M. Involvement of the pyrophosphate and the 2'-phosphate binding regions of ferredoxin-NADP+ reductase in coenzyme specificity (2003), J. Biol. Chem., 278, 49203-49214.
[Cassan 2005] Cassan, N.; Lagoutte, B.; Setif, P. Ferredoxin-NADP+ reductase. Kinetics of electron transfer, transient intermediates, and catalytic activities studied by flash-absorption spectroscopy with isolated photosystem I and ferredoxin (2005), J. Biol. Chem., 280, 25960-25972.
[Grzyb 2004] Grzyb, J.; Waloszek, A.; Latowski, D.; Wieckowski, S. Effect of cadmium on ferredoxin:NADP+ oxidoreductase activity (2004), J. Inorg. Biochem., 98, 1338-1346.
[Hermoso 2002] Hermoso, J.A.; Mayoral, T.; Faro, M.; Gomez-Moreno, C.; Sanz-Aparicio, J.; Medina, M. Mechanism of coenzyme recognition and binding revealed by crystal structure analysis of ferredoxin-NADP+ reductase complexed with NADP+ (2002), J. Mol. Biol., 319, 1133-1142.
[Medina 2004] Medina, M.; Gomez-Moreno, C. Interaction of ferredoxin-NADP+ reductase with its substrates: optimal interaction for efficient electron transfer (2004), Photosynth. Res., 79, 113-131.
[Karplus 2004] Karplus, P.A.; Faber, H.R. Structural aspects of plant ferredoxin: NADP(+) oxidoreductases (2004), Photosynth. Res., 81, 303-315.
[Grzyb 2003] Grzyb, J.; Bojko, M.; Wieckowski, S. Effects of amino and thiol group reagents on the ferredoxin:NADP+ oxidoreductase catalysed reduction of dibromothymoquinone (2003), Photosynthetica, 41, 627-630.
[Nakajima 2002] Nakajima, M.; Sakamoto, T.; Wada, K. The complete purification and characterization of three forms of ferredoxin-NADP+ oxidoreductase from a thermophilic cyanobacterium Synechococcus elongatus (2002), Plant Cell Physiol., 43, 484-493.
[Decottignies 2003] Decottignies, P.; Flesch, V.; Gerard-Hirne, C.; Le Marechal, P. Role of positively charged residues in Chlamydomonas reinhardtii ferredoxin-NADP+-reductase (2003), Plant Physiol. Biochem., 41, 637-642.
[Kimata-Ariga 2007] Kimata-Ariga, Y.; Kurisu, G.; Kusunoki, M.; Aoki, S.; Sato, D.; Kobayashi, T.; Kita, K.; Horii, T.; Hase, T. Cloning and characterization of ferredoxin and ferredoxin-NADP+ reductase from human malaria parasite (2007), J. Biochem., 141, 421-428.
[Milani 2007] Milani, M.; Balconi, E.; Aliverti, A.; Mastrangelo, E.; Seeber, F.; Bolognesi, M.; Zanetti, G. Ferredoxin-NADP(+) reductase from Plasmodium falciparum undergoes NADP(+)-dependent dimerization and inactivation: functional and crystallographic analysis (2007), J. Mol. Biol., 367, 501-513.
[Muraki 2008] Muraki, N.; Seo, D.; Shiba, T.; Sakurai, T.; Kurisu, G. Crystallization and preliminary X-ray studies of ferredoxin-NAD(P)+ reductase from Chlorobium tepidum (2008), Acta Crystallogr. Sect. F, 64, 186-189.
[Wang 2007] Wang, A.; Zeng, Y.; Han, H.; Weeratunga, S.; Morgan, B.N.; Moenne-Loccoz, P.; Schoenbrunn, E.; Rivera, M. Biochemical and structural characterization of Pseudomonas aeruginosa Bfd and FPR: ferredoxin NADP+ reductase and not ferredoxin is the redox partner of heme oxygenase under iron-starvation conditions (2007), Biochemistry, 46, 12198-12211.
[Wang 2008] Wang, A.; Rodriguez, J.C.; Han, H.; Schoenbrunn, E.; Rivera, M. X-ray crystallographic and solution state nuclear magnetic resonance spectroscopic investigations of NADP+ binding to ferredoxin NADP reductase from Pseudomonas aeruginosa (2008), Biochemistry, 47, 8080-8093.
[Nascimento 2007] Nascimento, A.S.; Catalano-Dupuy, D.L.; Bernardes, A.; Neto, M.d.e..O.; Santos, M.A.; Ceccarelli, E.A.; Polikarpov, I. Crystal structures of Leptospira interrogans FAD-containing ferredoxin-NADP+ reductase and its complex with NADP+ (2007), BMC Struct. Biol., 7, 69.
[Lee 2007b] Lee, Y.; Yeom, J.; Kang, Y.S.; Kim, J.; Sung, J.S.; Jeon, C.O.; Park, W. Molecular characterization of fprB (ferredoxin-NADP+ reductase) in Pseudomonas putida KT2440 (2007), J. Microbiol. Biotechnol., 17, 1504-1512.
[Talts 2007] Talts, E.; Oja, V.; Raemma, H.; Rasulov, B.; Anijalg, A.; Laisk, A. Dark inactivation of ferredoxin-NADP reductase and cyclic electron flow under far-red light in sunflower leaves (2007), Photosynth. Res., 94, 109-120.
[Grzyb 2008] Grzyb, J.; Malec, P.; Rumak, I.; Garstka, M.; Strzalka, K. Two isoforms of ferredoxin:NADP(+) oxidoreductase from wheat leaves: purification and initial biochemical characterization (2008), Photosynth. Res., 96, 99-112.
[Lintala 2007] Lintala, M.; Allahverdiyeva, Y.; Kidron, H.; Piippo, M.; Battchikova, N.; Suorsa, M.; Rintamaeki, E.; Salminen, T.A.; Aro, E.M.; Mulo, P. Structural and functional characterization of ferredoxin-NADP+-oxidoreductase using knock-out mutants of Arabidopsis (2007), Plant J., 49, 1041-1052.
[Goni 2008] Goni, G.; Serrano, A.; Frago, S.; Hervas, M.; Peregrina, J.R.; De la Rosa, M.A.; Gomez-Moreno, C.; Navarro, J.A.; Medina, M. Flavodoxin-mediated electron transfer from photosystem I to ferredoxin-NADP+ reductase in Anabaena: role of flavodoxin hydrophobic residues in protein-protein interactions (2008), Biochemistry, 47, 1207-1217.
[Peregrina 2009] Peregrina, J.R.; Herguedas, B.; Hermoso, J.A.; Martinez-Julvez, M.; Medina, M. Protein motifs involved in coenzyme interaction and enzymatic efficiency in anabaena ferredoxin-NADP+ reductase (2009), Biochemistry, 48, 3109-3119.
[Crobu 2009] Crobu, D.; Canevari, G.; Milani, M.; Pandini, V.; Vanoni, M.A.; Bolognesi, M.; Zanetti, G.; Aliverti, A. Plasmodium falciparum ferredoxin-NADP+ reductase His286 plays a dual role in NADP(H) binding and catalysis (2009), Biochemistry, 48, 9525-9533.
[Balconi 2009] Balconi, E.; Pennati, A.; Crobu, D.; Pandini, V.; Cerutti, R.; Zanetti, G.; Aliverti, A. The ferredoxin-NADP+ reductase/ferredoxin electron transfer system of Plasmodium falciparum (2009), FEBS J., 276, 3825-3836.
[Ikeda 2009] Ikeda, T.; Nakamura, M.; Arai, H.; Ishii, M.; Igarashi, Y. Ferredoxin-NADP reductase from the thermophilic hydrogen-oxidizing bacterium, Hydrogenobacter thermophilus TK-6 (2009), FEMS Microbiol. Lett., 297, 124-130.
[Yeom 2009a] Yeom, J.; Jeon, C.O.; Madsen, E.L.; Park, W. Ferredoxin-NADP+ reductase from Pseudomonas putida functions as a ferric reductase (2009), J. Bacteriol., 191, 1472-1479.
[Yeom 2009b] Yeom, J.; Jeon, C.O.; Madsen, E.L.; Park, W. In vitro and in vivo interactions of ferredoxin-NADP+ reductases in Pseudomonas putida (2009), J. Biochem., 145, 481-491.
[Singh 2009] Singh, K.; Bhakuni, V. Guanidine hydrochloride- and urea-induced unfolding of Toxoplasma gondii ferredoxin-NADP+ reductase: stabilization of a functionally inactive holo-intermediate (2009), J. Biochem., 145, 721-731.
[Morsy 2008] Morsy, F.; Nakajima, M.; Yoshida, T.; Fujiwara, T.; Sakamoto, T.; Wada, K. Subcellular localization of ferredoxin-NADP+ oxidoreductase in phycobilisome retaining oxygenic photosysnthetic organisms (2008), Photosynth. Res., 95, 73-85.
[Lintala 2009] Lintala, M.; Allahverdiyeva, Y.; Kangasjaervi, S.; Lehtimaeki, N.; Keraenen, M.; Rintamaeki, E.; Aro, E.M.; Mulo, P. Comparative analysis of leaf-type ferredoxin-NADP oxidoreductase isoforms in Arabidopsis thaliana (2009), Plant J., 57, 1103-1115.
[Singh 2008] Singh, K.; Bhakuni, V. Toxoplasma gondii ferredoxin-NADP+ reductase: Role of ionic interactions in stabilization of native conformation and structural cooperativity (2008), Proteins, 71, 1879-1888.
[Medina 2008] Medina, M.; Abagyan, R.; Gomez-Moreno, C.; Fernandez-Recio, J. Docking analysis of transient complexes: interaction of ferredoxin-NADP+ reductase with ferredoxin and flavodoxin (2008), Proteins, 72, 848-862.
[Komori 2010a] Komori, H.; Seo, D.; Sakurai, T.; Higuchi, Y. Crystallization and preliminary X-ray studies of ferredoxin-NADP+ oxidoreductase encoded by Bacillus subtilis yumC (2010), Acta Crystallogr. Sect. F, 66, 301-303.
[Kimata-Ariga 2010] Kimata-Ariga, Y.; Sakakibara, Y.; Ikegami, T.; Hase, T. Electron transfer of site-specifically cross-linked complexes between ferredoxin and ferredoxin-NADP+ reductase (2010), Biochemistry, 49, 10013-10023.
[Peregrina 2010] Peregrina, J.R.; Sanchez-Azqueta, A.; Herguedas, B.; Martinez-Julvez, M.; Medina, M. Role of specific residues in coenzyme binding, charge-transfer complex formation, and catalysis in Anabaena ferredoxin NADP+-reductase (2010), Biochim. Biophys. Acta, 1797, 1638-1646.
[Mulo 2010] Mulo, P. Chloroplast-targeted ferredoxin-NADP+ oxidoreductase (FNR): Structure, function and location (2010), Biochim. Biophys. Acta, 1807, 927-934.
[Moolna 2010] Moolna, A.; Bowsher, C.G. The physiological importance of photosynthetic ferredoxin NADP+ oxidoreductase (FNR) isoforms in wheat (2010), J. Exp. Bot., 61, 2669-2681.
[Dumit 2010] Dumit, V.I.; Essigke, T.; Cortez, N.; Ullmann, G.M. Mechanistic insights into ferredoxin-NADP(H) reductase catalysis involving the conserved glutamate in the active site (2010), J. Mol. Biol., 397, 814-825.
[Liu 2010] Liu, Y.; Ma, W.; Mi, H. Increase of the expression and activity of ferredoxin-NADP+ oxidoreductase in the cells adapted to low CO2 in the cyanobacterium Synechocystis 6803 (2010), Photosynthetica, 48, 417-420.
[Szymanska 2010] Szymanska, R.; Dluzewska, J.; Slesak, I.; Kruk, J. Ferredoxin:NADP+ oxidoreductase bound to cytochrome b6f complex is active in plastoquinone reduction: implications for cyclic electron transport (2010), Physiol. Plant., 141, 289-298.
[Grzyb 2011] Grzyb, J.; Bojko, M.; Waloszek, A.; Strzalka, K. Ferredoxin:NADP+ oxidoreductase as a target of Cd2+ inhibitory action - biochemical studies (2011), Phytochemistry, 72, 14-20.
[Alte 2010] Alte, F.; Stengel, A.; Benz, J.P.; Petersen, E.; Soll, J.; Groll, M.; Boelter, B. Ferredoxin:NADPH oxidoreductase is recruited to thylakoids by binding to a polyproline type II helix in a pH-dependent manner (2010), Proc. Natl. Acad. Sci. USA, 107, 19260-19265.
[Lei 2010] Lei, C.; Rider, S.D.; Wang, C.; Zhang, H.; Tan, X.; Zhu, G. The apicomplexan Cryptosporidium parvum possesses a single mitochondrial-type ferredoxin and ferredoxin:NADP+ reductase system (2010), Protein Sci., 19, 2073-2084.
[Komori 2010b] Komori, H.; Seo, D.; Sakurai, T.; Higuchi, Y. Crystal structure analysis of Bacillus subtilis ferredoxin-NADP+ oxidoreductase and the structural basis for its substrate selectivity (2010), Protein Sci., 19, 2279-2290.
[Benz 2010] Benz, J.P.; Lintala, M.; Soll, J.; Mulo, P.; Boelter, B. A new concept for ferredoxin-NADP(H) oxidoreductase binding to plant thylakoids (2010), Trends Plant Sci., 15, 608-613.
[Takeda 2010] Takeda, K.; Sato, J.; Goto, K.; Fujita, T.; Watanabe, T.; Abo, M.; Yoshimura, E.; Nakagawa, J.; Abe, A.; Kawasaki, S.; Niimura, Y. Escherichia coli ferredoxin-NADP+ reductase and oxygen-insensitive nitroreductase are capable of functioning as ferric reductase and of driving the Fenton reaction (2010), Biometals, 23, 727-737.
[Sato 2011] Sato, J.; Takeda, K.; Nishiyama, R.; Watanabe, T.; Abo, M.; Yoshimura, E.; Nakagawa, J.; Abe, A.; Kawasaki, S.; Niimura, Y. Synechocystis ferredoxin-NADP+ oxidoreductase is capable of functioning as ferric reductase and of driving the Fenton reaction in the absence or presence of free flavin (2011), Biometals, 24, 311-321.
[Yan 2014] Yan, Z.; Nam, Y.W.; Fushinobu, S.; Wakagi, T. Sulfolobus tokodaii ST2133 is characterized as a thioredoxin reductase-like ferredoxin:NADP+ oxidoreductase (2014), Extremophiles, 18, 99-110.
[Bowsher 2011] Bowsher, C.G.; Eyres, L.M.; Gummadova, J.O.; Hothi, P.; McLean, K.J.; Munro, A.W.; Scrutton, N.S.; Hanke, G.T.; Sakakibara, Y.; Hase, T. Identification of N-terminal regions of wheat leaf ferredoxin NADP+ oxidoreductase important for interactions with ferredoxin (2011), Biochemistry, 50, 1778-1787.
[Musumeci 2011] Musumeci, M.A.; Botti, H.; Buschiazzo, A.; Ceccarelli, E.A. Swapping FAD binding motifs between plastidic and bacterial ferredoxin-NADP(H) reductases (2011), Biochemistry, 50, 2111-2122.
[Yeom 2012] Yeom, J.; Park, W. Biochemical characterization of ferredoxin-NADP(+) reductase interaction with flavodoxin in Pseudomonas putida (2012), BMB Rep., 45, 476-481.
[Giro 2011] Giro, M.; Ceccoli, R.D.; Poli, H.O.; Carrillo, N.; Lodeyro, A.F. An in vivo system involving co-expression of cyanobacterial flavodoxin and ferredoxin-NADP(+) reductase confers increased tolerance to oxidative stress in plants (2011), FEBS open bio, 1, 7-13.
[Omairi-Nasser 2011] Omairi-Nasser, A.; de Gracia, A.G.; Ajlani, G. A larger transcript is required for the synthesis of the smaller isoform of ferredoxin:NADP oxidoreductase (2011), Mol. Microbiol., 81, 1178-1189.
[Yacoby 2011] Yacoby, I.; Pochekailov, S.; Toporik, H.; Ghirardi, M.L.; King, P.W.; Zhang, S. Photosynthetic electron partitioning between [FeFe]-hydrogenase and ferredoxin:NADP+-oxidoreductase (FNR) enzymes in vitro (2011), Proc. Natl. Acad. Sci. USA, 108, 9396-9401.
[Seo 2015a] Seo, D.; Naito, H.; Nishimura, E.; Sakurai, T. Replacement of Tyr50 stacked on the si-face of the isoalloxazine ring of the flavin adenine dinucleotide prosthetic group modulates Bacillus subtilis ferredoxin-NADP+ oxidoreductase activity toward NADPH (2015), Photosynth. Res., 125, 321-328.
[Valle 2015] Valle, L.; Abatedaga, I.; Vieyra, F.E.; Bortolotti, A.; Cortez, N.; Borsarelli, C.D. Enhancement of photophysical and photosensitizing properties of flavin adenine dinucleotide by mutagenesis of the C-terminal extension of a bacterial flavodoxin reductase (2015), Chemphyschem, 16, 872-883 .
[Demmer 2015] Demmer, J.K.; Huang, H.; Wang, S.; Demmer, U.; Thauer, R.K.; Ermler, U. Insights into flavin-based electron bifurcation via the NADH-dependent reduced ferredoxin NADP oxidoreductase structure (2015), J. Biol. Chem., 290, 21985-21995 .
[Szczepaniak 2013] Szczepaniak, K.; Worch, R.; Grzyb, J. Ferredoxin NADP+ oxidoreductase in junction with CdSe/ZnS quantum dots Characteristics of an enzymatically active nanohybrid (2013), J. Phys. Condens. Matter, 25, 194162 .
[Lintala 2014] Lintala, M.; Schuck, N.; Thormählen, I.; Jungfer, A.; Weber, K.; Weber, A.; Geigenberger, P.; Soll, J.; Bölter, B.; Mulo, P. Arabidopsis tic62 trol mutant lacking thylakoid-bound ferredoxin-NADP+ oxidoreductase shows distinct metabolic phenotype (2014), Mol. Plant, 7, 45-57 .
[Seo 2015b] Seo, D.; Naito, H.; Nishimura, E.; Sakurai, T. Replacement of Tyr50 stacked on the si-face of the isoalloxazine ring of the flavin adenine dinucleotide prosthetic group modulates Bacillus subtilis ferredoxin-NADP+ oxidoreductase activity toward NADPH (2015), Photosynth. Res., 125, 321-328 .
[Seo 2016] Seo, D.; Kitashima, M.; Sakurai, T.; Inoue, K. Kinetics of NADP+/NADPH reduction-oxidation catalyzed by the ferredoxin-NAD(P)+ reductase from the green sulfur bacterium Chlorobaculum tepidum (2016), Photosynth. Res., 130, 479-489 .
[Shinohara 2017] Shinohara, F.; Kurisu, G.; Hanke, G.; Bowsher, C.; Hase, T.; Kimata-Ariga, Y. Structural basis for the isotype-specific interactions of ferredoxin and ferredoxin NADP+ oxidoreductase an evolutionary switch between photosynthetic and heterotrophic assimilation (2017), Photosynth. Res., 134, 281-289 .
[Tewari 2014] Tewari, R.; Satoh, M.; Kado, S.; Mishina, K.; Anma, M.; Enami, K.; Hanaoka, M.; Watanabe, M. Overproduction of stromal ferredoxin NADPH oxidoreductase in H2O2-accumulating Brassica napus leaf protoplasts (2014), Plant Mol. Biol., 86, 627-639 .
[Kinoshita 2017] Kinoshita, M.; Kim, J.Y.; Kume, S.; Lin, Y.; Mok, K.H.; Kataoka, Y.; Ishimori, K.; Markova, N.; Kurisu, G.; Hase, T.; Lee, Y.H. Energetic basis on interactions between ferredoxin and ferredoxin NADP+ reductase at varying physiological conditions (2017), Biochem. Biophys. Res. Commun., 482, 909-915 .
[Soldano 2014] Soldano, A.; Yao, H.; Rivera, M.; Ceccarelli, E.A.; Catalano-Dupuy, D.L. Heme-iron utilization by Leptospira interrogans requires a heme oxygenase and a plastidic-type ferredoxin-NADP+ reductase (2014), Biochim. Biophys. Acta, 1840, 3208-3217 .
[Kinoshita 2015] Kinoshita, M.; Kim, J.Y.; Kume, S.; Sakakibara, Y.; Sugiki, T.; Kojima, C.; Kurisu, G.; Ikegami, T.; Hase, T.; Kimata-Ariga, Y.; Lee, Y.H. Physicochemical nature of interfaces controlling ferredoxin NADP+ reductase activity through its interprotein interactions with ferredoxin (2015), Biochim. Biophys. Acta, 1847, 1200-1211 .
[Yan 2015] Yan, R.; Adinolfi, S.; Pastore, A. Ferredoxin, in conjunction with NADPH and ferredoxin-NADP reductase, transfers electrons to the IscS/IscU complex to promote iron-sulfur cluster assembly (2015), Biochim. Biophys. Acta, 1854, 1113-1117 .
[Grzyb 2018] Grzyb, J.; Gieczewska, K.; Labuz, J.; Sztatelman, O. Detailed characterization of Synechocystis PCC 6803 ferredoxin NADP+ oxidoreductase interaction with model membranes (2018), Biochim. Biophys. Acta, 1860, 281-291 .
[Vorphal 2017] Vorphal, M.A.; Bruna, C.; Wandersleben, T.; Dagnino-Leone, J.; Lobos-Gonzalez, F.; Uribe, E.; Martinez-Oyanedel, J.; Bunster, M. Molecular and functional characterization of ferredoxin NADP(H) oxidoreductase from Gracilaria chilensis and its complex with ferredoxin (2017), Biol. Res., 50, 39 .
[Alcantara-Sanchez 2017] Alcantara-Sanchez, F.; Leyva-Castillo, L.E.; Chagolla-Lopez, A.; Gonzalez de la Vara, L.; Gomez-Lojero, C. Distribution of isoforms of ferredoxin-NADP+ reductase (FNR) in cyanobacteria in two growth conditions (2017), Int. J. Biochem. Cell Biol., 85, 123-134 .
[Holden 2014] Holden, J.K.; Lim, N.; Poulos, T.L. Identification of redox partners and development of a novel chimeric bacterial nitric oxide synthase for structure activity analyses (2014), J. Biol. Chem., 289, 29437-29445 .
[Nguyen 2017] Nguyen, D.M.N.; Schut, G.J.; Zadvornyy, O.A.; Tokmina-Lukaszewska, M.; Poudel, S.; Lipscomb, G.L.; Adams, L.A.; Dinsmore, J.T.; Nixon, W.J.; Boyd, E.S.; Bothner, B.; Peters, J.W.; Adams, M.W.W. Two functionally distinct NADP+-dependent ferredoxin oxidoreductases maintain the primary redox balance of Pyrococcus furiosus (2017), J. Biol. Chem., 292, 14603-14616 .
[Quaranta 2016] Quaranta, A.; Lagoutte, B.; Frey, J.; Setif, P. Photoreduction of the ferredoxin/ferredoxin-NADP+-reductase complex by a linked ruthenium polypyridyl chromophore (2016), J. Photochem. Photobiol. B, 160, 347-354 .
[Omairi-Nasser 2014] Omairi-Nasser, A.; Galmozzi, C.V.; Latifi, A.; Muro-Pastor, M.I.; Ajlani, G. NtcA is responsible for accumulation of the small isoform of ferredoxin NADP oxidoreductase (2014), Microbiology, 160, 789-794 .
[Martinez-Julvez 2018] Martinez-Julvez, M.; Goñi, G.; Perez-Amigot, D.; Laplaza, R.; Ionescu, I.; Petrocelli, S.; Tondo, M.; Sancho, J.; Orellano, E.; Medina, M. Identification of inhibitors targeting ferredoxin-NADP+ reductase from the Xanthomonas citri subsp. citri phytopathogenic bacteria (2018), Molecules, 23, E19 .
[Mulo 2017] Mulo, P.; Medina, M. Interaction and electron transfer between ferredoxin-NADP+ oxidoreductase and its partners structural, functional, and physiological implications (2017), Photosynth. Res., 134, 265-280 .
[Mosebach 2017] Mosebach, L.; Heilmann, C.; Mutoh, R.; Gaebelein, P.; Steinbeck, J.; Happe, T.; Ikegami, T.; Hanke, G.; Kurisu, G.; Hippler, M. Association of ferredoxin NADP+ oxidoreductase with the photosynthetic apparatus modulates electron transfer in Chlamydomonas reinhardtii (2017), Photosynth. Res., 134, 291-306 .
[Seo 2018] Seo, D.; Asano, T. C-terminal residues of ferredoxin-NAD(P)+ reductase from Chlorobaculum tepidum are responsible for reaction dynamics in the hydride transfer and redox equilibria with NADP+/NADPH (2018), Photosynth. Res., 136, 275-290 .
[Koskela 2018] Koskela, M.M.; Dahlstroem, K.M.; Goni, G.; Lehtimaeki, N.; Nurmi, M.; Velazquez-Campoy, A.; Hanke, G.; Boelter, B.; Salminen, T.A.; Medina, M.; Mulo, P. Arabidopsis FNRL protein is an NADPH-dependent chloroplast oxidoreductase resembling bacterial ferredoxin-NADP+ reductases (2018), Physiol. Plant., 162, 177-190 .
[Hachiya 2016] Hachiya, T.; Ueda, N.; Kitagawa, M.; Hanke, G.; Suzuki, A.; Hase, T.; Sakakibara, H. Arabidopsis root-type ferredoxin NADP(H) oxidoreductase 2 is involved in detoxification of nitrite in roots (2016), Plant Cell Physiol., 57, 2440-2450 .
[Lehtimaeki 2014] Lehtimaeki, N.; Koskela, M.M.; Dahlstroem, K.M.; Pakula, E.; Lintala, M.; Scholz, M.; Hippler, M.; Hanke, G.T.; Rokka, A.; Battchikova, n.; salminen, t.a.; mulo, p. posttranslational modifications of ferredoxin-NADP+ oxidoreductase in Arabidopsis chloroplasts (2014), Plant Physiol., 166, 1764-1776 .
[Kozuleva 2016] Kozuleva, M.; Goss, T.; Twachtmann, M.; Rudi, K.; Trapka, J.; Selinski, J.; Ivanov, B.; Garapati, P.; Steinhoff, H.J.; Hase, T.; Scheibe, R.; Klare, J.P.; Hanke, G.T. Ferredoxin NADP(H) oxidoreductase abundance and location influences redox poise and stress tolerance (2016), Plant Physiol., 172, 1480-1493 .
[Seo 2014] Seo, D.; Asano, T.; Komori, H.; Sakurai, T. Role of the C-terminal extension stacked on the re-face of the isoalloxazine ring moiety of the flavin adenine dinucleotide prosthetic group in ferredoxin-NADP+ oxidoreductase from Bacillus subtilis (2014), Plant Physiol. Biochem., 81, 143-148 .
[Boonma 2017] Boonma, S.; Romsang, A.; Duang-Nkern, J.; Atichartpongkul, S.; Trinachartvanit, W.; Vattanaviboon, P.; Mongkolsuk, S. The FinR-regulated essential gene fprA, encoding ferredoxin NADP+ reductase Roles in superoxide-mediated stress protection and virulence of Pseudomonas aeruginosa (2017), PLoS ONE, 12, e0172071 .
[Terauchi 2009] Terauchi, A.M.; Lu, S.-F.; Zaffagnini, M.; Tappa, S.; Hirasawa, M.; Tripathy, J.N.; Knaff, D.B.; Farmer, P.J.; Lemaire, S.D.; Hase, T.; Merchant, S.S. Pattern of expression and substrate specificity of chloroplast ferredoxins from Chlamydomonas reinhardtii (2009), J. Biol. Chem., 284, 25867-25878 .
[Ittarat 2021] Ittarat, W.; Sato, T.; Kitashima, M.; Sakurai, H.; Inoue, K.; Seo, D. Rubredoxin from the green sulfur bacterium Chlorobaculum tepidum donates a redox equivalent to the flavodiiron protein in an NAD(P)H dependent manner via ferredoxin-NAD(P)+ oxidoreductase (2021), Arch. Microbiol., 203, 799-808 .
[Perez-Amigot 2019] Perez-Amigot, D.; Taleb, V.; Boneta, S.; Anoz-Carbonell, E.; Sebastian, M.; Velazquez-Campoy, A.; Polo, V.; Martinez-Julvez, M.; Medina, M. Towards the competent conformation for catalysis in the ferredoxin-NADP+ reductase from the Brucella ovis pathogen (2019), Biochim. Biophys. Acta, 1860, 148058.
[Grabsztunowicz 2021] Grabsztunowicz, M.; Rantala, M.; Ivanauskaite, A.; Blomster, T.; Koskela, M.M.; Vuorinen, K.; Tyystjaervi, E.; Burow, M.; Overmyer, K.; Maehoenen, A.P.; Mulo, P. Root-type ferredoxin-NADP+ oxidoreductase isoforms in Arabidopsis thaliana expression patterns, location and stress responses (2021), Plant Cell Environ., 44, 548-558.